SERINC3 (serine incorporator 3)
Homo sapiens, PhosphoSitePlus regulatory sites

Protein type: Cell surface; Membrane protein, integral; Membrane protein, multi-pass
UniProt: Q13530

Modified sites with a known effect (2):
- S380 phosphorylation: ILGDTTTsGASDEED | domain Serinc | function: molecular association, regulation | protein binding: AP1M1 (induced); AP2M1 (induced) | note: Mu subunits of AP-1 and AP-2 fused to MBP | PMID 30135209
- S383 phosphorylation: DTTTSGAsDEEDGQP | domain Serinc | function: molecular association, regulation | protein binding: AP1M1 (induced); AP2M1 (induced) | note: Mu subunits of AP-1 and AP-2 fused to MBP | PMID 30135209
